Organism: Mus musculus

Ligands in cell-cell communication lists:
1. Glycine: listed by MEBOCOST; metabolite transporter

Receptor: Slc36a1
Protein name: Proton-coupled amino acid transporter 1